References for The 4 TMS TMEM255 or Pfam FAM70 (TMEM255) Family (TC 9.B.200)
============================================================

Watase, C., M. Fuse, Y. Ino, C. Naito, and N. Hiraoka. (2021). Novel insights into immunohistochemical analysis for diagnosing serous neoplasm of the pancreas: aquaporin 1, stereocilin, and transmembrane protein 255B. Histopathology 79: 872-879.
Xi, P., Z. Zhang, Y. Liu, Y. Nie, B. Gong, J. Liu, H. Huang, Z. Liu, T. Sun, and W. Xie. (2024). Multidimensional comprehensive and integrated analysis of the potential function of TMEM25 in renal clear cell carcinoma with low expression status. Aging (Albany NY) 16: 367-388.
Zhang, N.N., T. Zhang, W.Y. Gao, X. Wang, Z.B. Wang, J.Y. Cai, Y. Ma, C.R. Li, X.C. Chen, W.T. Zeng, F. Hu, J.M. Li, Z.X. Yang, C.X. Zhou, and D. Zhang. (2020). Fam70A binds Wnt5a to regulate meiosis and quality of mouse oocytes. Cell Prolif e12825. [Epub: Ahead of Print]